Diazinon
Bos taurus, Comparative Toxicogenomics Database, MeSH D003976

Diazinon results in decreased activity of protein:
- ACHE (PMID 17615116)
